Reaction catalysed:
- a myo-inositol phosphate + H2O = myo-inositol + phosphate
Rhea reactions: a myo-inositol phosphate + H2O = myo-inositol + phosphate (RHEA:24056); 1D-myo-inositol 1-phosphate + H2O = myo-inositol + phosphate (RHEA:27670); 1D-myo-inositol 4-phosphate + H2O = myo-inositol + phosphate (RHEA:30735); 1D-myo-inositol 3-phosphate + H2O = myo-inositol + phosphate (RHEA:30739); 1D-myo-inositol 2-phosphate + H2O = myo-inositol + phosphate (RHEA:44152); 1D-myo-inositol 5-phosphate + H2O = myo-inositol + phosphate (RHEA:44156); 1D-myo-inositol 6-phosphate + H2O = myo-inositol + phosphate (RHEA:44160)
Cofactors recorded on its proteins: Mg(2+) (65), Mn(2+) (2)
Pathways recorded on its proteins:
- Polyol metabolism; myo-inositol biosynthesis; myo-inositol from D-glucose 6-phosphate (30)
- Sulfur metabolism; sulfate assimilation (4)
- Amino-acid biosynthesis; L-histidine biosynthesis; L-histidine from 5-phospho-alpha-D-ribose 1-diphosphate (1)

Swiss-Prot proteins (65 in 51 organisms):
- Aeropyrum pernix (strain ATCC 700893 / DSM 11879 / JCM 9820 / NBRC 100138 / K1): suhB (Q9YAZ7)
- Aquifex aeolicus (strain VF5): suhB (O67791)
- Arabidopsis thaliana (Mouse-ear cress): HISN7 (Q6NPM8), IMPL1 (Q94F00), VTC4 (Q9M8S8)
- Archaeoglobus fulgidus (strain ATCC 49558 / DSM 4304 / JCM 9628 / NBRC 100126 / VC-16): suhB (O30298)
- Bacillus subtilis (strain 168): suhB (Q45499)
- Bos taurus (Bovine): IMPA1 (P20456)
- Buchnera aphidicola subsp. Acyrthosiphon pisum (strain APS) (Acyrthosiphon pisum symbiotic bacterium): suhB (P57372)
- Buchnera aphidicola subsp. Baizongia pistaciae (strain Bp): suhB (Q89AK9)
- Buchnera aphidicola subsp. Schizaphis graminum (strain Sg): suhB (Q8K9P6)
- Burkholderia cenocepacia (strain ATCC BAA-245 / DSM 16553 / LMG 16656 / NCTC 13227 / J2315 / CF5610) (Burkholderia cepacia (strain J2315)): suhB (B4ED80)
- Caenorhabditis elegans: ttx-7 (Q19420)
- Caulobacter vibrioides (strain ATCC 19089 / CIP 103742 / CB 15) (Caulobacter crescentus): suhB (Q9A3D5)
- Danio rerio (Zebrafish) (Brachydanio rerio): bpnt2 (Q2YDR3)
- Dictyostelium discoideum (Social amoeba): impa1 (Q54U72)
- Drosophila melanogaster (Fruit fly): CG15743 (Q9VYF2)
- Drosophila pseudoobscura pseudoobscura (Fruit fly): GA13929 (Q29JH0)
- Escherichia coli (strain K12): suhB (P0ADG4)
- Escherichia coli O157:H7: suhB (P0ADG6)
- Escherichia coli O6:H1 (strain CFT073 / ATCC 700928 / UPEC): suhB (P0ADG5)
- Haemophilus influenzae (strain ATCC 51907 / DSM 11121 / KW20 / Rd): suhB (P44333)
- Homo sapiens (Human): IMPA1 (P29218), IMPA2 (O14732)
- Mesembryanthemum crystallinum (Common ice plant) (Cryophytum crystallinum): IMP1 (O49071)
- Mesorhizobium japonicum (strain LMG 29417 / CECT 9101 / MAFF 303099) (Mesorhizobium loti (strain MAFF 303099)): suhB (Q98F59)
- Methanocaldococcus jannaschii (strain ATCC 43067 / DSM 2661 / JAL-1 / JCM 10045 / NBRC 100440) (Methanococcus jannaschii): suhB (Q57573)
- Methanothermobacter thermautotrophicus (strain ATCC 29096 / DSM 1053 / JCM 10044 / NBRC 100330 / Delta H) (Methanobacterium thermoautotrophicum): suhB (O26957)
- Mus musculus (Mouse): Impa1 (O55023), Impa2 (Q91UZ5)
- Mycobacterium bovis (strain ATCC BAA-935 / AF2122/97): cysQ (P65164), suhB (P65166)
- Mycobacterium leprae (strain TN): cysQ (P46726), suhB (P46813)
- Mycobacterium tuberculosis (strain ATCC 25618 / H37Rv): cysQ (P9WKJ1), impA (O53907), suhB (P9WKI9)
- Mycobacterium tuberculosis (strain CDC 1551 / Oshkosh): cysQ (P9WKJ0), suhB (P9WKI8)
- Mycolicibacterium smegmatis (strain ATCC 700084 / mc(2)155) (Mycobacterium smegmatis): impA (A0QX86)
- Neisseria meningitidis serogroup A / serotype 4A (strain DSM 15465 / Z2491): suhB (Q9JU03)
- Neisseria meningitidis serogroup B (strain ATCC BAA-335 / MC58): suhB (Q9JZ07)
- Pasteurella multocida (strain Pm70): suhB (Q9CNV8)
- Pongo abelii (Sumatran orangutan) (Pongo pygmaeus abelii): IMPA1 (Q5R4X0)
- Pseudomonas aeruginosa (strain ATCC 15692 / DSM 22644 / CIP 104116 / JCM 14847 / LMG 12228 / 1C / PRS 101 / PAO1): suhB (Q9HXI4)
- Rattus norvegicus (Rat): Impa1 (P97697), Impa2 (Q8CIN7)
- Rhizobium meliloti (strain 1021) (Ensifer meliloti) (Sinorhizobium meliloti): suhB (Q92M71)
- Saccharomyces cerevisiae (strain ATCC 204508 / S288c) (Baker's yeast): INM1 (P38710), INM2 (Q05533)
- Salmonella typhimurium (strain 14028s / SGSC 2262): suhB (A0A0F6B4W4)
- Salmonella typhimurium (strain LT2 / SGSC1412 / ATCC 700720): suhB (P58537)
- Solanum lycopersicum (Tomato) (Lycopersicon esculentum): IMP1 (P54926), IMP2 (P54927), IMP3 (P54928)
- Sus scrofa (Pig): IMPA1 (O77591)
- Synechocystis sp. (strain ATCC 27184 / PCC 6803 / Kazusa): suhB (P74158)
- Thermococcus kodakarensis (strain ATCC BAA-918 / JCM 12380 / KOD1) (Pyrococcus kodakaraensis (strain KOD1)): suhB (Q5JH93)
- Thermotoga maritima (strain ATCC 43589 / DSM 3109 / JCM 10099 / NBRC 100826 / MSB8): suhB (O33832)
- Vibrio cholerae serotype O1 (strain ATCC 39315 / El Tor Inaba N16961): VC_0745 (Q9KTY5)
- Xenopus laevis (African clawed frog): impa1 (P29219), bpnt2 (Q6NTW5)
- Xenopus tropicalis (Western clawed frog) (Silurana tropicalis): bpnt2 (Q28CL4)
- Xylella fastidiosa (strain 9a5c): suhB (Q9PAM0)
- Xylella fastidiosa (strain Temecula1 / ATCC 700964): suhB (Q87BG1)

This is EC 3.1.3.25, inositol-phosphate phosphatase.
Other names: inositol-1(or 4)-monophosphatase; inositol 1-phosphatase; inositol monophosphate phosphatase; inositol phosphatase; L-myo-inositol-1-phosphate phosphatase; myo-inositol-1(or 4)-monophosphatase; myo-inositol-1(or 4)-phosphate phosphohydrolase; myo-inositol 1-phosphatase; myo-inositol-1-phosphatase; myo-inositol monophosphatase
Class: Hydrolases (EC 3.-.-.-) > Acting on ester bonds (EC 3.1.-.-) > Phosphoric monoester hydrolases (EC 3.1.3.-)
Comments:
- Acts on five of the six isomers of myo-inositol phosphate, all except myo-inositol 2-phosphate, but does not act on myo-inositol bearing more than one phosphate group.
- It also acts on adenosine 2'-phosphate (but not the 3'- or 5'-phosphates), sn-glycerol 3-phosphate and glycerol 2-phosphate, but does not act on inositol bisphosphates or more phosphorylated inositols.
